Pathway figure: WT1/EGR1-mediated Control of STIM1 Expression and Function in Cancer Cells
Paper: WT1/EGR1-mediated Control of STIM1 Expression and Function in Cancer Cells. Michael F. Ritchie, et al. Front Biosci. ;16:2402-2415. PMC3225028, Fig. 2
Automatic matches of the figure's words to Homo sapiens gene names (unchecked): EGR1, WT1, STIM1

Caption: Early Growth Response 1 (EGR1) activation is achieved through multiple receptor-dependent signal transduction pathways downstream of both the Ras oncogene (via the MAPK pathway) and Phospholipase C (PLC; via protein kinase C). Activated EGR1 rapidly enters the nucleus and binds to 2 response elements on the STIM1 gene sequences to induce its expression. However, Wilms Tumor Suppressor 1 (WT1) inhibits binding of EGR1 at the first response element, thereby repressing STIM1 expression. However, changes in STIM1 expression affect cytosolic Ca2+ concentration, thereby indirectly modulating EGR1 expression via protein kinase C (PKC)-, protein kinase A (PKA)- and calmodulin kinase (CamK)-dependent pathways.
